Pathway: (R)-mevalonate biosynthesis
Organism: Paracoccus denitrificans

Class: Metabolic intermediate biosynthesis

Sub-pathway: (R)-mevalonate from acetyl-CoA
Step 1 of 3: Acetyl-CoA acetyltransferase, gene phaA, UniProt P54810, EC 2.3.1.9
  2 acetyl-CoA = acetoacetyl-CoA + CoA [RHEA:21036]
  Location: Cytoplasm
